RHEA:71659: glucoside 3-dehydrogenase (cytochrome c)

Enzyme classification: EC 1.1.2.11, glucoside 3-dehydrogenase (cytochrome c)
Equation: a D-glucoside + 2 Fe(III)-[cytochrome c] = a 3-dehydro-D-glucoside + 2 Fe(II)-[cytochrome c] + 2 H(+)
Left side:
- a D-glucoside [D-glucoside]: CHEBI:35436; formula C6H11O6R, charge 0; SMILES *OC1O[C@H](CO)[C@@H](O)[C@H](O)[C@H]1O
- 2 x Fe(III)-[cytochrome c]: GENERIC:14399; reactive part Fe(3+) (CHEBI:29034)
Right side:
- a 3-dehydro-D-glucoside [3-dehydro-D-glucoside]: CHEBI:145017; formula C6H9O6R, charge 0; SMILES *OC1O[C@H](CO)[C@@H](O)C(=O)[C@H]1O
- 2 x Fe(II)-[cytochrome c]: GENERIC:10350; reactive part Fe(2+) (CHEBI:29033)
- 2 x H(+) [hydron]: CHEBI:15378; formula H, charge 1; SMILES [H+]
Reaction SMILES (left to right): *OC1O[C@H](CO)[C@@H](O)[C@H](O)[C@H]1O.[Fe+3].[Fe+3]>>*OC1O[C@H](CO)[C@@H](O)C(=O)[C@H]1O.[Fe+2].[Fe+2].[H+].[H+]
Status: approved, chemically balanced.
Cross-references: MetaCyc RXN-20685; KEGG R13010

Literature: PMID:8984902, PMID:838689, PMID:3818559, PMID:28044272, PMID:11263965, PMID:16292530, PMID:6038493, PMID:29625423, PMID:2844746
